Pathway figure: Increasing host cellular receptor—angiotensin‐converting enzyme 2 expression by coronavirus may facilitate 2019‐nCoV (or SARS‐CoV‐2) infection
Paper: Increasing host cellular receptor—angiotensin‐converting enzyme 2 expression by coronavirus may facilitate 2019‐nCoV (or SARS‐CoV‐2) infection. Meng‐Wei Zhuang, et al. J Med Virol. 2020 Jun 4 ;92(11):2693-2701. PMC7300907, F10
Text mining of the figure suggests these Homo sapiens genes: ACE2, MAVS, TLR3, TBK1, IRF3, IFNAR2, STAT1, STAT2, IRF9, JAK1, IFNAR1, TYK2, STAT3

Caption: Proposed working model of ACE2 during SARS‐CoV‐2 infection. In the first wave of infection, SARS‐CoV‐2 enters host cells through ACE2 and releases its viral RNAs, which are subsequently sensed by TLR3 and RIG‐I/MDA‐5. The activation of TLR3 and RIG‐I/MDA‐5 leads to the activation of innate immune signaling pathways, resulting in the production of IFNs and other inflammatory cytokines. Then, ACE2 was upregulated by these cytokines through the Janus kinase/signal transducers and activators of transcription (JAK/STAT) pathway or other pathways, which subsequently mediated the enhanced entry of SARS‐CoV‐2 into host cells. ACE2, angiotensin‐converting enzyme 2; IFN, interferon; SARS‐CoV‐2, severe acute respiratory syndrome coronavirus 2; TLR3, Toll‐like receptor 3
